Olfr318 (MGI:MGI:3030152)
Organism: Mus musculus
Type: Gene Ontology causal activity model

Annotated activities:
- Or2ak5 acts causally upstream of or within G protein-coupled receptor signaling pathway [sequence alignment: PMID 14611657]
- Or2ak5 acts causally upstream of or within sensory perception of smell [sequence alignment: PMID 14611657]
- Or2ak5 has olfactory receptor activity [sequence alignment: PMID 14611657]
Other statements:
- Or2ak5 (located in membrane) [sequence alignment: PMID 14611657]